small nucleolar RNA SNOR101
KEGG ortholog K28497
Symbol: SNOR101

## Genes in model organisms
  Arabidopsis thaliana (thale cress): AT1G05563
